Organism: Oryza sativa

Steps (the source gives no order; links and order are inferred where one step's product is used by another), forming a cycle whose starting point here is arbitrary:

Step 1. Fructose-bisphosphatase
Equation: D-Fructose 1,6-bisphosphate + H2O → Fru(6)P + Pi
Location: plastid stroma
Catalysed by: fructose-1,6-bisphosphatase, fructose 1,6-bisphosphate 1-phosphatase activity (EC 3.1.3.11)
Fructose-1,6-bisphosphate is converted into fructose-6-phosphate by enzymatic activity of fructose-1,6-bisphosphatase.
Where:
  D-Fructose 1,6-bisphosphate = beta-D-fructofuranose 1,6-bisphosphate(4-)
  Fru(6)P = D-fructofuranose 6-phosphate(2-)
  fructose-1,6-bisphosphatase = any of fructose-1,6-bisphosphatase (LOC_OS03G16050.1) (Os03g0267300), Fructose-1,6-bisphosphatase (LOC_Os06g45370) (Os06g0664200)
Follows, from another pathway: D-fructose-6-phosphate + ATP => D-fructose 1,6-bisphosphate + ADP [cytosol]; Fructose 1,6-bisphosphate <=> dihydroxyacetone phosphate + glyceraldehyde 3-phosphate [cytosol]
Next: step 2

Step 2. Transketolase
Equation: Fru(6)P + D-glyceraldehyde-3-phosphate → D-xylulose-5-phosphate + D-erythrose-4-phosphate
Location: plastid stroma
Catalysed by: transketolase, transketolase activity (EC 2.2.1.1)
Fructose-6-phosphate is converted into D-xylulose-5-phosphate by enzymatic activity of transketolase.
Where:
  D-glyceraldehyde-3-phosphate = glyceraldehyde 3-phosphate
  transketolase = any of transketolase (LOC_OS06G04270.1), transketolase (LOC_OS04G19740.1) (Os04g0266900)
Next: step 6, step 3

Step 3. dihydroxy-acetone-phosphate+D-erythrose-4-phosphate->D-sedoheptulose-1,7-bisphosphate
Equation: D-erythrose-4-phosphate + DHAP → D-sedoheptulose-1,7-bisphosphate
Location: plastid stroma
Dihydroxy-acetone-phosphate is converted into D-sedoheptulose-1,7-bisphosphate by enzymatic activity of an unknown gene product.
Where:
  DHAP = glycerone phosphate(2-)
  D-sedoheptulose-1,7-bisphosphate = sedoheptulose 1,7-bisphosphate(4-)
Follows, from another pathway: D-glyceraldehyde 3-phosphate <=> dihydroxyacetone phosphate [cytosol]
Next: step 4

Step 4. Sedoheptulose-bisphosphatase
Equation: H2O + D-sedoheptulose-1,7-bisphosphate → Pi + D-sedoheptulose-7-phosphate
Location: plastid stroma
Catalysed by: Fructose-1,6-bisphosphatase (LOC_Os04g16680), sedoheptulose-bisphosphatase activity (EC 3.1.3.37)
D-sedoheptulose-1,7-bisphosphate is converted into D-sedoheptulose-7-phosphate by enzymatic activity of Fructose-1,6-bisphosphatase.
Where:
  D-sedoheptulose-7-phosphate = sedoheptulose 7-phosphate(2-)
Next: step 5

Step 5. Transketolase
Equation: D-glyceraldehyde-3-phosphate + D-sedoheptulose-7-phosphate → D-ribose-5-phosphate + D-xylulose-5-phosphate
Location: plastid stroma
Catalysed by: transketolase, transketolase activity (EC 2.2.1.1)
D-sedoheptulose-7-phosphate is converted into D-ribose-5-phosphate by enzymatic activity of transketolase.
Where:
  D-ribose-5-phosphate = aldehydo-D-ribose 5-phosphate
Next: step 6, step 7

Step 6. ribulose phosphate 3-epimerase
Equation: D-xylulose-5-phosphate → D-ribulose-5-phosphate
Location: plastid stroma
Catalysed by: ribulose-phosphate 3-epimerase, D-ribulose-phosphate 3-epimerase activity (EC 5.1.3.1)
D-xylulose-5-phosphate is converted into D-ribulose-5-phosphate by enzymatic activity of Ribulose-phosphate 3-epimerase.
Where:
  ribulose-phosphate 3-epimerase = any of ribulose-phosphate 3-epimerase (LOC_OS09G32810.1) (Os09g0505700), ribulose-phosphate 3-epimerase (LOC_OS03G07300.1) (RPE)
Next: step 8

Step 7. Ribose 5-phosphate epimerase
Equation: D-ribose-5-phosphate → D-ribulose-5-phosphate
Location: plastid stroma
Catalysed by: Ribose-5-phosphate isomerase, ribose-5-phosphate isomerase activity (EC 5.3.1.6)
D-ribose-5-phosphate is converted into D-ribulose-5-phosphate by enzymatic activity of ribose-5-phosphate isomerase.
Where:
  Ribose-5-phosphate isomerase = any of ribose-5-phosphate isomerase A (LOC_OS03G56869.1) (Os03g0781400), ribose-5-phosphate isomerase A (LOC_OS07G08030.1) (Os07g0176900), ribose-5-phosphate isomerase A (LOC_OS04G24140.1) (Os04g0306400)
Next: step 8

Step 8. Phosphoribulokinase
Equation: D-ribulose-5-phosphate + ATP → D-ribulose-1,5-bisphosphate + ADP
Location: plastid stroma
Catalysed by: phosphoribulokinase/Uridine kinase family protein (LOC_OS02G47020.1) (Os02g0698000), phosphoribulokinase activity (EC 2.7.1.19)
D-ribulose-5-phosphate is converted into D-ribulose-1,5-biphosphate by enzymatic activity of phosphoribulokinase.
Where:
  D-ribulose-1,5-bisphosphate = D-ribose 1,5-bisphosphate
Next: step 9

Step 9. Ribulose-bisphosphate carboxylase
Equation: D-ribulose-1,5-bisphosphate + CO2 + H2O → 3PG + H+
Location: plastid stroma
Catalysed by: ribulose bisphosphate carboxylase, ribulose-bisphosphate carboxylase activity (EC 4.1.1.39)
D-ribulose-1,5-bisphosphate is converted into 3-phosphoglycerate by enzymatic activity of ribulose-bisphosphate carboxylase.
Where:
  3PG = 3-phosphonato-D-glycerate(3-)
  ribulose bisphosphate carboxylase = any of ribulose bisphosphate carboxylase small chain (LOC_OS12G17600.1) (RBCS), ribulose bisphosphate carboxylase small chain (LOC_OS12G19381.1) (RBCS1), ribulose bisphosphate carboxylase small chain (LOC_OS12G19470.1) (RBCS)
Next: step 10

Step 10. 1,3-bisphospho-D-glycerate + ADP <=> 3-phosphoglycerate + ATP
Equation: 3PG + ATP → ADP + 1,3-Bisphospho-D-glycerate
Location: plastid stroma
Catalysed by: phosphoglycerate kinase, phosphoglycerate kinase activity (EC 2.7.2.3)
Cytosolic phosphoglycerate kinase catalyzes the reversible reaction of 1,3-bisphospho-D-glycerate and ADP to form 3-phosphoglycerate and ATP. The rice proteins annotated here have not been studied experimentally - their properties are inferred from those of their Arabidopsis thaliana orthologues.
Where:
  1,3-Bisphospho-D-glycerate = 3-phosphonato-D-glyceroyl phosphate(4-)
  phosphoglycerate kinase = any of phosphoglycerate kinase (LOC_Os01g58610), phosphoglycerate kinase (LOC_OS02G07260.1) (Os02g0169300), phosphoglycerate kinase (LOC_OS06G45710.1) (Os06g0668200)
Follows, from another pathway: D-glyceraldehyde 3-phosphate + NAD+ + orthophosphate <=> 1,3-bisphospho-D-glycerate + NADH + H+ [cytosol]
Next: step 11

Step 11. Glyceraldehyde-3-phosphate dehydrogenase (NAD(P)) (phosphorylating)
Equation: 1,3-Bisphospho-D-glycerate + NAD(P)H → D-glyceraldehyde-3-phosphate + NAD(P)+ + Pi
Location: plastid stroma
Catalysed by: GAPA (LOC_OS04G38600.1) (Os04g0459500), glyceraldehyde-3-phosphate dehydrogenase (phosphorylating, [NAD(P)+] ) activity (EC 1.2.1.59)
1,3-diphosphateglycerate is converted into D-glyceraldehyde-3-phosphate by enzymatic activity of an unknown gene product.
Where:
  NAD(P)H = any of NADH, NADPH
  NAD(P)+ = any of NAD+, NADP+
Follows, from another pathway: 1,3-bisphospho-D-glycerate + ADP <=> 3-phosphoglycerate + ATP [cytosol]
Next: step 5, step 12, step 13, step 2

Step 12. D-glyceraldehyde 3-phosphate <=> dihydroxyacetone phosphate
Equation: D-glyceraldehyde-3-phosphate → DHAP
Location: plastid stroma
Catalysed by: Triosephosphate isomerase, triose-phosphate isomerase activity (EC 5.3.1.1)
Cytosolic triose-phosphate isomerase catalyzes the reversible interconversion of D-glyceraldehyde 3-phosphate and dihydroxyacetone phosphate. The rice protein annotated here has not been studied experimentally - its properties are inferred from those of its Arabidopsis thaliana orthologue.
Where:
  Triosephosphate isomerase = any of triosephosphate isomerase (LOC_OS09G36450.1) (Os09g0535000), Triosephosphate isomerase (LOC_Os01g62420) (Os01g0841600)
Follows, from another pathway: Fructose 1,6-bisphosphate <=> dihydroxyacetone phosphate + glyceraldehyde 3-phosphate [cytosol]
Next: step 13, step 3

Step 13. Fructose 1,6-bisphosphate <=> dihydroxyacetone phosphate + glyceraldehyde 3-phosphate
Equation: DHAP + D-glyceraldehyde-3-phosphate → D-Fructose 1,6-bisphosphate
Location: plastid stroma
Catalysed by: fructose-bisphospate aldolase, fructose-bisphosphate aldolase activity (EC 4.1.2.13)
Cytosolic fructose-bisphosphate aldolase catalyzes the reversible reaction of fructose 1,6-bisphosphate to form dihydroxyacetone phosphate and glyceraldehyde 3-phosphate. The three rice proteins annotated with fructose-bisphosphate aldolase activity were identified on the basis of the sequence similarity to the Arabidopsis thaliana enzyme - they have not been characterized experimentally.
Where:
  fructose-bisphospate aldolase = any of Fructose-bisphosphate aldolase (LOC_Os06g14740) (Os06g0258900), Fructose-bisphosphate aldolase (LOC_OS09G02540), Fructose-bisphosphate aldolase (LOC_Os01g02880 ) (Os01g0118000), Fructose-bisphosphate aldolase (LOC_Os06g40640) (Os06g0608700), fructose-bisphospate aldolase (LOC_OS01G67860.1) (FBA3), fructose-bisphospate aldolase (LOC_OS05G33380.1) (FBA1), fructose-bisphospate aldolase (LOC_OS08G02700.1) (Os08g0120600), fructose-bisphospate aldolase (LOC_OS10G08022.1) (FBA2)
Follows, from another pathway: D-fructose-6-phosphate + ATP => D-fructose 1,6-bisphosphate + ADP [cytosol]; D-fructose-6-phosphate + pyrophosphate <=> D-fructose 1,6-bisphosphate + orthophosphate [cytosol]; D-glyceraldehyde 3-phosphate <=> dihydroxyacetone phosphate [cytosol]; D-glyceraldehyde 3-phosphate + NAD+ + orthophosphate <=> 1,3-bisphospho-D-glycerate + NADH + H+ [cytosol]
Next: step 1

Participating genes (27): FBA1, FBA2, FBA3, LOC_OS01G58610, LOC_OS06G04270, LOC_OS09G02540, LOC_Os04g16680, Os01g0118000, Os01g0841600, Os02g0169300, Os02g0698000, Os03g0267300, Os03g0781400, Os04g0266900, Os04g0306400, Os04g0459500, Os06g0258900, Os06g0608700, Os06g0664200, Os06g0668200, Os07g0176900, Os08g0120600, Os09g0505700, Os09g0535000, RBCS, RBCS1, RPE

These steps make up the pathway: Calvin cycle
Plant Reactome R-OSA-1119519; GO: reductive pentose-phosphate cycle (GO:0019253)

Part of: Carbohydrate metabolism

Calvin Cycle
Developed by Gramene.org
Data source: RiceCyc